EPS15L1 (epidermal growth factor receptor pathway substrate 15-like 1)
Signalling relations curated in SPIKE. Organism: Homo sapiens.

Upstream: HNF4A regulates (effect not stated) EPS15L1 by transcription regulation [Niehof 2008, PMID 18395097]
Interacts with: STON2 [PMID 18200045]